One subsystem of iLB1027_lipid, a genome-scale metabolic model of Phaeodactylum tricornutum CCAP 1055/1: 1121 reactions and 6 genes (part 4 of 11).

323. Phospholipid: diacylglycerol acyltransferase (18:1(9Z)/20:5(5Z,8Z,11Z,14Z,17Z)/22:6(4Z,7Z,10Z,13Z,16Z,19Z))
   1,2-Diacyl-sn-glycerol(18:1(9Z)/20:5(5Z,8Z,11Z,14Z,17Z)) + Phosphatidylcholine(18:1(9Z)/22:6(4Z,7Z,10Z,13Z,16Z,19Z)) -> 1-18:1(9Z)-2-lysophosphatidylcholine + Triacylglycerol (18:1(9Z)/20:5(5Z,8Z,11Z,14Z,17Z)/22:6(4Z,7Z,10Z,13Z,16Z,19Z))  (cytosol)
   Genes: PHATRDRAFT_49702

324. Phospholipid: diacylglycerol acyltransferase (16:0/14:0/16:0)
   1,2-Diacyl-sn-glycerol(16:0/14:0) + Phosphatidylethanolamine(18:0/16:0) -> 1-Acyl-sn-glycero-3-phosphoethanolamine (n-C18:0) + Triacylglycerol (16:0/14:0/16:0)  (cytosol)
   Genes: PHATRDRAFT_49702

325. Phospholipid: diacylglycerol acyltransferase (18:1(9Z)/20:5(5Z,8Z,11Z,14Z,17Z)/22:6(4Z,7Z,10Z,13Z,16Z,19Z))
   1,2-Diacyl-sn-glycerol(18:1(9Z)/20:5(5Z,8Z,11Z,14Z,17Z)) + Phosphatidylcholine(20:5(5Z,8Z,11Z,14Z,17Z)/22:6(4Z,7Z,10Z,13Z,16Z,19Z)) -> 1-20:5(5Z,8Z,11Z,14Z,17Z)-2-lysophosphatidylcholine + Triacylglycerol (18:1(9Z)/20:5(5Z,8Z,11Z,14Z,17Z)/22:6(4Z,7Z,10Z,13Z,16Z,19Z))  (cytosol)
   Genes: PHATRDRAFT_49702

326. Phospholipid: diacylglycerol acyltransferase (18:1(9Z)/20:5(5Z,8Z,11Z,14Z,17Z)/22:6(4Z,7Z,10Z,13Z,16Z,19Z))
   1,2-Diacyl-sn-glycerol(18:1(9Z)/20:5(5Z,8Z,11Z,14Z,17Z)) + Phosphatidylcholine(22:6(4Z,7Z,10Z,13Z,16Z,19Z)/22:6(4Z,7Z,10Z,13Z,16Z,19Z)) -> 1-22:6(4Z,7Z,10Z,13Z,16Z,19Z)-2-lysophosphatidylcholine + Triacylglycerol (18:1(9Z)/20:5(5Z,8Z,11Z,14Z,17Z)/22:6(4Z,7Z,10Z,13Z,16Z,19Z))  (cytosol)
   Genes: PHATRDRAFT_49702

327. Phospholipid: diacylglycerol acyltransferase (14:0/20:5(5Z,8Z,11Z,14Z,17Z)/22:6(4Z,7Z,10Z,13Z,16Z,19Z))
   1,2-Diacyl-sn-glycerol(14:0/20:5(5Z,8Z,11Z,14Z,17Z)) + Phosphatidylcholine(16:0/22:6(4Z,7Z,10Z,13Z,16Z,19Z)) -> 1-16:0-2-lysophosphatidylcholine + Triacylglycerol (14:0/20:5(5Z,8Z,11Z,14Z,17Z)/22:6(4Z,7Z,10Z,13Z,16Z,19Z))  (cytosol)
   Genes: PHATRDRAFT_49702

328. Phospholipid: diacylglycerol acyltransferase (14:0/20:5(5Z,8Z,11Z,14Z,17Z)/22:6(4Z,7Z,10Z,13Z,16Z,19Z))
   1,2-Diacyl-sn-glycerol(14:0/20:5(5Z,8Z,11Z,14Z,17Z)) + Phosphatidylcholine(16:1(9Z)/22:6(4Z,7Z,10Z,13Z,16Z,19Z)) -> 1-16:1(9Z)-2-lysophosphatidylcholine + Triacylglycerol (14:0/20:5(5Z,8Z,11Z,14Z,17Z)/22:6(4Z,7Z,10Z,13Z,16Z,19Z))  (cytosol)
   Genes: PHATRDRAFT_49702

329. Phospholipid: diacylglycerol acyltransferase (14:0/20:5(5Z,8Z,11Z,14Z,17Z)/22:6(4Z,7Z,10Z,13Z,16Z,19Z))
   1,2-Diacyl-sn-glycerol(14:0/20:5(5Z,8Z,11Z,14Z,17Z)) + Phosphatidylcholine(18:0/22:6(4Z,7Z,10Z,13Z,16Z,19Z)) -> 1-18:0-2-lysophosphatidylcholine + Triacylglycerol (14:0/20:5(5Z,8Z,11Z,14Z,17Z)/22:6(4Z,7Z,10Z,13Z,16Z,19Z))  (cytosol)
   Genes: PHATRDRAFT_49702

330. Phospholipid: diacylglycerol acyltransferase (18:1(9Z)/20:5(5Z,8Z,11Z,14Z,17Z)/22:6(4Z,7Z,10Z,13Z,16Z,19Z))
   1,2-Diacyl-sn-glycerol(18:1(9Z)/20:5(5Z,8Z,11Z,14Z,17Z)) + Phosphatidylcholine(18:2(9Z,12Z)/22:6(4Z,7Z,10Z,13Z,16Z,19Z)) -> 1-18:2(9Z,12Z)-2-lysophosphatidylcholine + Triacylglycerol (18:1(9Z)/20:5(5Z,8Z,11Z,14Z,17Z)/22:6(4Z,7Z,10Z,13Z,16Z,19Z))  (cytosol)
   Genes: PHATRDRAFT_49702

331. Phospholipid: diacylglycerol acyltransferase (18:1(9Z)/20:5(5Z,8Z,11Z,14Z,17Z)/22:6(4Z,7Z,10Z,13Z,16Z,19Z))
   1,2-Diacyl-sn-glycerol(18:1(9Z)/20:5(5Z,8Z,11Z,14Z,17Z)) + Phosphatidylethanolamine(14:0/22:6(4Z,7Z,10Z,13Z,16Z,19Z)) -> 1-Acyl-sn-glycero-3-phosphoethanolamine (n-C14:0) + Triacylglycerol (18:1(9Z)/20:5(5Z,8Z,11Z,14Z,17Z)/22:6(4Z,7Z,10Z,13Z,16Z,19Z))  (cytosol)
   Genes: PHATRDRAFT_49702

332. Phospholipid: diacylglycerol acyltransferase (14:0/20:5(5Z,8Z,11Z,14Z,17Z)/22:6(4Z,7Z,10Z,13Z,16Z,19Z))
   1,2-Diacyl-sn-glycerol(14:0/20:5(5Z,8Z,11Z,14Z,17Z)) + Phosphatidylcholine(18:1(9Z)/22:6(4Z,7Z,10Z,13Z,16Z,19Z)) -> 1-18:1(9Z)-2-lysophosphatidylcholine + Triacylglycerol (14:0/20:5(5Z,8Z,11Z,14Z,17Z)/22:6(4Z,7Z,10Z,13Z,16Z,19Z))  (cytosol)
   Genes: PHATRDRAFT_49702

333. Phospholipid: diacylglycerol acyltransferase (14:0/20:5(5Z,8Z,11Z,14Z,17Z)/22:6(4Z,7Z,10Z,13Z,16Z,19Z))
   1,2-Diacyl-sn-glycerol(14:0/20:5(5Z,8Z,11Z,14Z,17Z)) + Phosphatidylcholine(20:5(5Z,8Z,11Z,14Z,17Z)/22:6(4Z,7Z,10Z,13Z,16Z,19Z)) -> 1-20:5(5Z,8Z,11Z,14Z,17Z)-2-lysophosphatidylcholine + Triacylglycerol (14:0/20:5(5Z,8Z,11Z,14Z,17Z)/22:6(4Z,7Z,10Z,13Z,16Z,19Z))  (cytosol)
   Genes: PHATRDRAFT_49702

334. Phospholipid: diacylglycerol acyltransferase (16:0/14:0/16:0)
   1,2-Diacyl-sn-glycerol(16:0/14:0) + Phosphatidylethanolamine(18:1(9Z)/16:0) -> 1-Acyl-sn-glycero-3-phosphoethanolamine (n-C18:1) + Triacylglycerol (16:0/14:0/16:0)  (cytosol)
   Genes: PHATRDRAFT_49702

335. Phospholipid: diacylglycerol acyltransferase (14:0/20:5(5Z,8Z,11Z,14Z,17Z)/22:6(4Z,7Z,10Z,13Z,16Z,19Z))
   1,2-Diacyl-sn-glycerol(14:0/20:5(5Z,8Z,11Z,14Z,17Z)) + Phosphatidylcholine(22:6(4Z,7Z,10Z,13Z,16Z,19Z)/22:6(4Z,7Z,10Z,13Z,16Z,19Z)) -> 1-22:6(4Z,7Z,10Z,13Z,16Z,19Z)-2-lysophosphatidylcholine + Triacylglycerol (14:0/20:5(5Z,8Z,11Z,14Z,17Z)/22:6(4Z,7Z,10Z,13Z,16Z,19Z))  (cytosol)
   Genes: PHATRDRAFT_49702

336. Phospholipid: diacylglycerol acyltransferase (14:0/20:5(5Z,8Z,11Z,14Z,17Z)/22:6(4Z,7Z,10Z,13Z,16Z,19Z))
   1,2-Diacyl-sn-glycerol(14:0/20:5(5Z,8Z,11Z,14Z,17Z)) + Phosphatidylcholine(18:2(9Z,12Z)/22:6(4Z,7Z,10Z,13Z,16Z,19Z)) -> 1-18:2(9Z,12Z)-2-lysophosphatidylcholine + Triacylglycerol (14:0/20:5(5Z,8Z,11Z,14Z,17Z)/22:6(4Z,7Z,10Z,13Z,16Z,19Z))  (cytosol)
   Genes: PHATRDRAFT_49702

337. Phospholipid: diacylglycerol acyltransferase (14:0/20:5(5Z,8Z,11Z,14Z,17Z)/22:6(4Z,7Z,10Z,13Z,16Z,19Z))
   1,2-Diacyl-sn-glycerol(14:0/20:5(5Z,8Z,11Z,14Z,17Z)) + Phosphatidylethanolamine(14:0/22:6(4Z,7Z,10Z,13Z,16Z,19Z)) -> 1-Acyl-sn-glycero-3-phosphoethanolamine (n-C14:0) + Triacylglycerol (14:0/20:5(5Z,8Z,11Z,14Z,17Z)/22:6(4Z,7Z,10Z,13Z,16Z,19Z))  (cytosol)
   Genes: PHATRDRAFT_49702

338. Phospholipid: diacylglycerol acyltransferase (14:0/20:5(5Z,8Z,11Z,14Z,17Z)/22:6(4Z,7Z,10Z,13Z,16Z,19Z))
   1,2-Diacyl-sn-glycerol(14:0/20:5(5Z,8Z,11Z,14Z,17Z)) + Phosphatidylethanolamine(16:0/22:6(4Z,7Z,10Z,13Z,16Z,19Z)) -> 1-Acyl-sn-glycero-3-phosphoethanolamine (n-C16:0) + Triacylglycerol (14:0/20:5(5Z,8Z,11Z,14Z,17Z)/22:6(4Z,7Z,10Z,13Z,16Z,19Z))  (cytosol)
   Genes: PHATRDRAFT_49702

339. Phospholipid: diacylglycerol acyltransferase (14:0/20:5(5Z,8Z,11Z,14Z,17Z)/22:6(4Z,7Z,10Z,13Z,16Z,19Z))
   1,2-Diacyl-sn-glycerol(14:0/20:5(5Z,8Z,11Z,14Z,17Z)) + Phosphatidylethanolamine(16:1(9Z)/22:6(4Z,7Z,10Z,13Z,16Z,19Z)) -> 1-Acyl-sn-glycero-3-phosphoethanolamine (n-C16:1) + Triacylglycerol (14:0/20:5(5Z,8Z,11Z,14Z,17Z)/22:6(4Z,7Z,10Z,13Z,16Z,19Z))  (cytosol)
   Genes: PHATRDRAFT_49702

340. Phospholipid: diacylglycerol acyltransferase (14:0/20:5(5Z,8Z,11Z,14Z,17Z)/22:6(4Z,7Z,10Z,13Z,16Z,19Z))
   1,2-Diacyl-sn-glycerol(14:0/20:5(5Z,8Z,11Z,14Z,17Z)) + Phosphatidylethanolamine(18:0/22:6(4Z,7Z,10Z,13Z,16Z,19Z)) -> 1-Acyl-sn-glycero-3-phosphoethanolamine (n-C18:0) + Triacylglycerol (14:0/20:5(5Z,8Z,11Z,14Z,17Z)/22:6(4Z,7Z,10Z,13Z,16Z,19Z))  (cytosol)
   Genes: PHATRDRAFT_49702

341. Phospholipid: diacylglycerol acyltransferase (18:1(9Z)/20:5(5Z,8Z,11Z,14Z,17Z)/22:6(4Z,7Z,10Z,13Z,16Z,19Z))
   1,2-Diacyl-sn-glycerol(18:1(9Z)/20:5(5Z,8Z,11Z,14Z,17Z)) + Phosphatidylethanolamine(16:0/22:6(4Z,7Z,10Z,13Z,16Z,19Z)) -> 1-Acyl-sn-glycero-3-phosphoethanolamine (n-C16:0) + Triacylglycerol (18:1(9Z)/20:5(5Z,8Z,11Z,14Z,17Z)/22:6(4Z,7Z,10Z,13Z,16Z,19Z))  (cytosol)
   Genes: PHATRDRAFT_49702

342. Phospholipid: diacylglycerol acyltransferase (18:1(9Z)/20:5(5Z,8Z,11Z,14Z,17Z)/22:6(4Z,7Z,10Z,13Z,16Z,19Z))
   1,2-Diacyl-sn-glycerol(18:1(9Z)/20:5(5Z,8Z,11Z,14Z,17Z)) + Phosphatidylethanolamine(16:1(9Z)/22:6(4Z,7Z,10Z,13Z,16Z,19Z)) -> 1-Acyl-sn-glycero-3-phosphoethanolamine (n-C16:1) + Triacylglycerol (18:1(9Z)/20:5(5Z,8Z,11Z,14Z,17Z)/22:6(4Z,7Z,10Z,13Z,16Z,19Z))  (cytosol)
   Genes: PHATRDRAFT_49702

343. Phospholipid: diacylglycerol acyltransferase (18:1(9Z)/20:5(5Z,8Z,11Z,14Z,17Z)/22:6(4Z,7Z,10Z,13Z,16Z,19Z))
   1,2-Diacyl-sn-glycerol(18:1(9Z)/20:5(5Z,8Z,11Z,14Z,17Z)) + Phosphatidylethanolamine(18:0/22:6(4Z,7Z,10Z,13Z,16Z,19Z)) -> 1-Acyl-sn-glycero-3-phosphoethanolamine (n-C18:0) + Triacylglycerol (18:1(9Z)/20:5(5Z,8Z,11Z,14Z,17Z)/22:6(4Z,7Z,10Z,13Z,16Z,19Z))  (cytosol)
   Genes: PHATRDRAFT_49702

344. Phospholipid: diacylglycerol acyltransferase (18:1(9Z)/20:5(5Z,8Z,11Z,14Z,17Z)/22:6(4Z,7Z,10Z,13Z,16Z,19Z))
   1,2-Diacyl-sn-glycerol(18:1(9Z)/20:5(5Z,8Z,11Z,14Z,17Z)) + Phosphatidylethanolamine(18:1(9Z)/22:6(4Z,7Z,10Z,13Z,16Z,19Z)) -> 1-Acyl-sn-glycero-3-phosphoethanolamine (n-C18:1) + Triacylglycerol (18:1(9Z)/20:5(5Z,8Z,11Z,14Z,17Z)/22:6(4Z,7Z,10Z,13Z,16Z,19Z))  (cytosol)
   Genes: PHATRDRAFT_49702

345. Phospholipid: diacylglycerol acyltransferase (18:1(9Z)/20:5(5Z,8Z,11Z,14Z,17Z)/22:6(4Z,7Z,10Z,13Z,16Z,19Z))
   1,2-Diacyl-sn-glycerol(18:1(9Z)/20:5(5Z,8Z,11Z,14Z,17Z)) + Phosphatidylethanolamine(20:5(5Z,8Z,11Z,14Z,17Z)/22:6(4Z,7Z,10Z,13Z,16Z,19Z)) -> 1-20:5(5Z,8Z,11Z,14Z,17Z)-2-lysophosphatidylethanolamine + Triacylglycerol (18:1(9Z)/20:5(5Z,8Z,11Z,14Z,17Z)/22:6(4Z,7Z,10Z,13Z,16Z,19Z))  (cytosol)
   Genes: PHATRDRAFT_49702

346. Phospholipid: diacylglycerol acyltransferase (18:1(9Z)/20:5(5Z,8Z,11Z,14Z,17Z)/22:6(4Z,7Z,10Z,13Z,16Z,19Z))
   1,2-Diacyl-sn-glycerol(18:1(9Z)/20:5(5Z,8Z,11Z,14Z,17Z)) + Phosphatidylethanolamine(22:6(4Z,7Z,10Z,13Z,16Z,19Z)/22:6(4Z,7Z,10Z,13Z,16Z,19Z)) -> 1-22:6(4Z,7Z,10Z,13Z,16Z,19Z)-2-lysophosphatidylethanolamine + Triacylglycerol (18:1(9Z)/20:5(5Z,8Z,11Z,14Z,17Z)/22:6(4Z,7Z,10Z,13Z,16Z,19Z))  (cytosol)
   Genes: PHATRDRAFT_49702

347. Phospholipid: diacylglycerol acyltransferase (18:1(9Z)/20:5(5Z,8Z,11Z,14Z,17Z)/22:6(4Z,7Z,10Z,13Z,16Z,19Z))
   1,2-Diacyl-sn-glycerol(18:1(9Z)/20:5(5Z,8Z,11Z,14Z,17Z)) + Phosphatidylethanolamine(18:2(9Z,12Z)/22:6(4Z,7Z,10Z,13Z,16Z,19Z)) -> 1-18:2(9Z,12Z)-2-lysophosphatidylethanolamine + Triacylglycerol (18:1(9Z)/20:5(5Z,8Z,11Z,14Z,17Z)/22:6(4Z,7Z,10Z,13Z,16Z,19Z))  (cytosol)
   Genes: PHATRDRAFT_49702

348. Phospholipid: diacylglycerol acyltransferase (16:1(9Z)/16:0/18:2(9Z,12Z))
   1,2-Diacyl-sn-glycerol(16:1(9Z)/16:0) + Phosphatidylcholine(14:0/18:2(9Z,12Z)) -> 1-14:0-2-lysophosphatidylcholine + Triacylglycerol (16:1(9Z)/16:0/18:2(9Z,12Z))  (cytosol)
   Genes: PHATRDRAFT_49702

349. Phospholipid: diacylglycerol acyltransferase (14:0/20:5(5Z,8Z,11Z,14Z,17Z)/22:6(4Z,7Z,10Z,13Z,16Z,19Z))
   1,2-Diacyl-sn-glycerol(14:0/20:5(5Z,8Z,11Z,14Z,17Z)) + Phosphatidylethanolamine(18:1(9Z)/22:6(4Z,7Z,10Z,13Z,16Z,19Z)) -> 1-Acyl-sn-glycero-3-phosphoethanolamine (n-C18:1) + Triacylglycerol (14:0/20:5(5Z,8Z,11Z,14Z,17Z)/22:6(4Z,7Z,10Z,13Z,16Z,19Z))  (cytosol)
   Genes: PHATRDRAFT_49702

350. Phospholipid: diacylglycerol acyltransferase (14:0/20:5(5Z,8Z,11Z,14Z,17Z)/22:6(4Z,7Z,10Z,13Z,16Z,19Z))
   1,2-Diacyl-sn-glycerol(14:0/20:5(5Z,8Z,11Z,14Z,17Z)) + Phosphatidylethanolamine(20:5(5Z,8Z,11Z,14Z,17Z)/22:6(4Z,7Z,10Z,13Z,16Z,19Z)) -> 1-20:5(5Z,8Z,11Z,14Z,17Z)-2-lysophosphatidylethanolamine + Triacylglycerol (14:0/20:5(5Z,8Z,11Z,14Z,17Z)/22:6(4Z,7Z,10Z,13Z,16Z,19Z))  (cytosol)
   Genes: PHATRDRAFT_49702

351. Phospholipid: diacylglycerol acyltransferase (16:1(9Z)/16:0/18:2(9Z,12Z))
   1,2-Diacyl-sn-glycerol(16:1(9Z)/16:0) + Phosphatidylcholine(16:0/18:2(9Z,12Z)) -> 1-16:0-2-lysophosphatidylcholine + Triacylglycerol (16:1(9Z)/16:0/18:2(9Z,12Z))  (cytosol)
   Genes: PHATRDRAFT_49702

352. Phospholipid: diacylglycerol acyltransferase (16:1(9Z)/16:0/18:2(9Z,12Z))
   1,2-Diacyl-sn-glycerol(16:1(9Z)/16:0) + Phosphatidylcholine(16:1(9Z)/18:2(9Z,12Z)) -> 1-16:1(9Z)-2-lysophosphatidylcholine + Triacylglycerol (16:1(9Z)/16:0/18:2(9Z,12Z))  (cytosol)
   Genes: PHATRDRAFT_49702

353. Phospholipid: diacylglycerol acyltransferase (14:0/20:5(5Z,8Z,11Z,14Z,17Z)/22:6(4Z,7Z,10Z,13Z,16Z,19Z))
   1,2-Diacyl-sn-glycerol(14:0/20:5(5Z,8Z,11Z,14Z,17Z)) + Phosphatidylethanolamine(22:6(4Z,7Z,10Z,13Z,16Z,19Z)/22:6(4Z,7Z,10Z,13Z,16Z,19Z)) -> 1-22:6(4Z,7Z,10Z,13Z,16Z,19Z)-2-lysophosphatidylethanolamine + Triacylglycerol (14:0/20:5(5Z,8Z,11Z,14Z,17Z)/22:6(4Z,7Z,10Z,13Z,16Z,19Z))  (cytosol)
   Genes: PHATRDRAFT_49702

354. Phospholipid: diacylglycerol acyltransferase (14:0/20:5(5Z,8Z,11Z,14Z,17Z)/22:6(4Z,7Z,10Z,13Z,16Z,19Z))
   1,2-Diacyl-sn-glycerol(14:0/20:5(5Z,8Z,11Z,14Z,17Z)) + Phosphatidylethanolamine(18:2(9Z,12Z)/22:6(4Z,7Z,10Z,13Z,16Z,19Z)) -> 1-18:2(9Z,12Z)-2-lysophosphatidylethanolamine + Triacylglycerol (14:0/20:5(5Z,8Z,11Z,14Z,17Z)/22:6(4Z,7Z,10Z,13Z,16Z,19Z))  (cytosol)
   Genes: PHATRDRAFT_49702

355. Phospholipid: diacylglycerol acyltransferase (16:1(9Z)/16:0/18:2(9Z,12Z))
   1,2-Diacyl-sn-glycerol(16:1(9Z)/16:0) + Phosphatidylcholine(18:0/18:2(9Z,12Z)) -> 1-18:0-2-lysophosphatidylcholine + Triacylglycerol (16:1(9Z)/16:0/18:2(9Z,12Z))  (cytosol)
   Genes: PHATRDRAFT_49702

356. Phospholipid: diacylglycerol acyltransferase (16:0/14:0/16:0)
   1,2-Diacyl-sn-glycerol(16:0/14:0) + Phosphatidylethanolamine(20:5(5Z,8Z,11Z,14Z,17Z)/16:0) -> 1-20:5(5Z,8Z,11Z,14Z,17Z)-2-lysophosphatidylethanolamine + Triacylglycerol (16:0/14:0/16:0)  (cytosol)
   Genes: PHATRDRAFT_49702

357. Phospholipid: diacylglycerol acyltransferase (16:1(9Z)/16:0/18:2(9Z,12Z))
   1,2-Diacyl-sn-glycerol(16:1(9Z)/16:0) + Phosphatidylcholine(18:2(9Z,12Z)/18:2(9Z,12Z)) -> 1-18:2(9Z,12Z)-2-lysophosphatidylcholine + Triacylglycerol (16:1(9Z)/16:0/18:2(9Z,12Z))  (cytosol)
   Genes: PHATRDRAFT_49702

358. Phospholipid: diacylglycerol acyltransferase (16:1(9Z)/16:0/18:2(9Z,12Z))
   1,2-Diacyl-sn-glycerol(16:1(9Z)/16:0) + Phosphatidylcholine(18:1(9Z)/18:2(9Z,12Z)) -> 1-18:1(9Z)-2-lysophosphatidylcholine + Triacylglycerol (16:1(9Z)/16:0/18:2(9Z,12Z))  (cytosol)
   Genes: PHATRDRAFT_49702

359. Phospholipid: diacylglycerol acyltransferase (16:1(9Z)/16:0/18:2(9Z,12Z))
   1,2-Diacyl-sn-glycerol(16:1(9Z)/16:0) + Phosphatidylcholine(20:5(5Z,8Z,11Z,14Z,17Z)/18:2(9Z,12Z)) -> 1-20:5(5Z,8Z,11Z,14Z,17Z)-2-lysophosphatidylcholine + Triacylglycerol (16:1(9Z)/16:0/18:2(9Z,12Z))  (cytosol)
   Genes: PHATRDRAFT_49702

360. Phospholipid: diacylglycerol acyltransferase (16:1(9Z)/16:0/18:2(9Z,12Z))
   1,2-Diacyl-sn-glycerol(16:1(9Z)/16:0) + Phosphatidylcholine(22:6(4Z,7Z,10Z,13Z,16Z,19Z)/18:2(9Z,12Z)) -> 1-22:6(4Z,7Z,10Z,13Z,16Z,19Z)-2-lysophosphatidylcholine + Triacylglycerol (16:1(9Z)/16:0/18:2(9Z,12Z))  (cytosol)
   Genes: PHATRDRAFT_49702

361. Phospholipid: diacylglycerol acyltransferase (16:1(9Z)/16:0/18:2(9Z,12Z))
   1,2-Diacyl-sn-glycerol(16:1(9Z)/16:0) + Phosphatidylethanolamine(14:0/18:2(9Z,12Z)) -> 1-Acyl-sn-glycero-3-phosphoethanolamine (n-C14:0) + Triacylglycerol (16:1(9Z)/16:0/18:2(9Z,12Z))  (cytosol)
   Genes: PHATRDRAFT_49702

362. Phospholipid: diacylglycerol acyltransferase (16:1(9Z)/16:0/18:2(9Z,12Z))
   1,2-Diacyl-sn-glycerol(16:1(9Z)/16:0) + Phosphatidylethanolamine(16:0/18:2(9Z,12Z)) -> 1-Acyl-sn-glycero-3-phosphoethanolamine (n-C16:0) + Triacylglycerol (16:1(9Z)/16:0/18:2(9Z,12Z))  (cytosol)
   Genes: PHATRDRAFT_49702

363. Phospholipid: diacylglycerol acyltransferase (14:0/20:5(5Z,8Z,11Z,14Z,17Z)/18:2(9Z,12Z))
   1,2-Diacyl-sn-glycerol(14:0/20:5(5Z,8Z,11Z,14Z,17Z)) + Phosphatidylcholine(14:0/18:2(9Z,12Z)) -> 1-14:0-2-lysophosphatidylcholine + Triacylglycerol (14:0/20:5(5Z,8Z,11Z,14Z,17Z)/18:2(9Z,12Z))  (cytosol)
   Genes: PHATRDRAFT_49702

364. Phospholipid: diacylglycerol acyltransferase (14:0/20:5(5Z,8Z,11Z,14Z,17Z)/18:2(9Z,12Z))
   1,2-Diacyl-sn-glycerol(14:0/20:5(5Z,8Z,11Z,14Z,17Z)) + Phosphatidylcholine(16:0/18:2(9Z,12Z)) -> 1-16:0-2-lysophosphatidylcholine + Triacylglycerol (14:0/20:5(5Z,8Z,11Z,14Z,17Z)/18:2(9Z,12Z))  (cytosol)
   Genes: PHATRDRAFT_49702

365. Phospholipid: diacylglycerol acyltransferase (14:0/20:5(5Z,8Z,11Z,14Z,17Z)/18:2(9Z,12Z))
   1,2-Diacyl-sn-glycerol(14:0/20:5(5Z,8Z,11Z,14Z,17Z)) + Phosphatidylcholine(16:1(9Z)/18:2(9Z,12Z)) -> 1-16:1(9Z)-2-lysophosphatidylcholine + Triacylglycerol (14:0/20:5(5Z,8Z,11Z,14Z,17Z)/18:2(9Z,12Z))  (cytosol)
   Genes: PHATRDRAFT_49702

366. Phospholipid: diacylglycerol acyltransferase (14:0/20:5(5Z,8Z,11Z,14Z,17Z)/18:2(9Z,12Z))
   1,2-Diacyl-sn-glycerol(14:0/20:5(5Z,8Z,11Z,14Z,17Z)) + Phosphatidylcholine(18:0/18:2(9Z,12Z)) -> 1-18:0-2-lysophosphatidylcholine + Triacylglycerol (14:0/20:5(5Z,8Z,11Z,14Z,17Z)/18:2(9Z,12Z))  (cytosol)
   Genes: PHATRDRAFT_49702

367. Phospholipid: diacylglycerol acyltransferase (14:0/20:5(5Z,8Z,11Z,14Z,17Z)/18:2(9Z,12Z))
   1,2-Diacyl-sn-glycerol(14:0/20:5(5Z,8Z,11Z,14Z,17Z)) + Phosphatidylcholine(18:2(9Z,12Z)/18:2(9Z,12Z)) -> 1-18:2(9Z,12Z)-2-lysophosphatidylcholine + Triacylglycerol (14:0/20:5(5Z,8Z,11Z,14Z,17Z)/18:2(9Z,12Z))  (cytosol)
   Genes: PHATRDRAFT_49702

368. Phospholipid: diacylglycerol acyltransferase (14:0/20:5(5Z,8Z,11Z,14Z,17Z)/18:2(9Z,12Z))
   1,2-Diacyl-sn-glycerol(14:0/20:5(5Z,8Z,11Z,14Z,17Z)) + Phosphatidylcholine(18:1(9Z)/18:2(9Z,12Z)) -> 1-18:1(9Z)-2-lysophosphatidylcholine + Triacylglycerol (14:0/20:5(5Z,8Z,11Z,14Z,17Z)/18:2(9Z,12Z))  (cytosol)
   Genes: PHATRDRAFT_49702

369. Phospholipid: diacylglycerol acyltransferase (14:0/20:5(5Z,8Z,11Z,14Z,17Z)/18:2(9Z,12Z))
   1,2-Diacyl-sn-glycerol(14:0/20:5(5Z,8Z,11Z,14Z,17Z)) + Phosphatidylcholine(20:5(5Z,8Z,11Z,14Z,17Z)/18:2(9Z,12Z)) -> 1-20:5(5Z,8Z,11Z,14Z,17Z)-2-lysophosphatidylcholine + Triacylglycerol (14:0/20:5(5Z,8Z,11Z,14Z,17Z)/18:2(9Z,12Z))  (cytosol)
   Genes: PHATRDRAFT_49702

370. Phospholipid: diacylglycerol acyltransferase (14:0/20:5(5Z,8Z,11Z,14Z,17Z)/18:2(9Z,12Z))
   1,2-Diacyl-sn-glycerol(14:0/20:5(5Z,8Z,11Z,14Z,17Z)) + Phosphatidylcholine(22:6(4Z,7Z,10Z,13Z,16Z,19Z)/18:2(9Z,12Z)) -> 1-22:6(4Z,7Z,10Z,13Z,16Z,19Z)-2-lysophosphatidylcholine + Triacylglycerol (14:0/20:5(5Z,8Z,11Z,14Z,17Z)/18:2(9Z,12Z))  (cytosol)
   Genes: PHATRDRAFT_49702

371. Phospholipid: diacylglycerol acyltransferase (16:1(9Z)/16:0/18:2(9Z,12Z))
   1,2-Diacyl-sn-glycerol(16:1(9Z)/16:0) + Phosphatidylethanolamine(16:1(9Z)/18:2(9Z,12Z)) -> 1-Acyl-sn-glycero-3-phosphoethanolamine (n-C16:1) + Triacylglycerol (16:1(9Z)/16:0/18:2(9Z,12Z))  (cytosol)
   Genes: PHATRDRAFT_49702

372. Phospholipid: diacylglycerol acyltransferase (16:1(9Z)/16:0/18:2(9Z,12Z))
   1,2-Diacyl-sn-glycerol(16:1(9Z)/16:0) + Phosphatidylethanolamine(18:0/18:2(9Z,12Z)) -> 1-Acyl-sn-glycero-3-phosphoethanolamine (n-C18:0) + Triacylglycerol (16:1(9Z)/16:0/18:2(9Z,12Z))  (cytosol)
   Genes: PHATRDRAFT_49702

373. Phospholipid: diacylglycerol acyltransferase (16:1(9Z)/16:0/18:2(9Z,12Z))
   1,2-Diacyl-sn-glycerol(16:1(9Z)/16:0) + Phosphatidylethanolamine(18:2(9Z,12Z)/18:2(9Z,12Z)) -> 1-18:2(9Z,12Z)-2-lysophosphatidylethanolamine + Triacylglycerol (16:1(9Z)/16:0/18:2(9Z,12Z))  (cytosol)
   Genes: PHATRDRAFT_49702

374. Phospholipid: diacylglycerol acyltransferase (16:1(9Z)/16:0/18:2(9Z,12Z))
   1,2-Diacyl-sn-glycerol(16:1(9Z)/16:0) + Phosphatidylethanolamine(18:1(9Z)/18:2(9Z,12Z)) -> 1-Acyl-sn-glycero-3-phosphoethanolamine (n-C18:1) + Triacylglycerol (16:1(9Z)/16:0/18:2(9Z,12Z))  (cytosol)
   Genes: PHATRDRAFT_49702

375. Phospholipid: diacylglycerol acyltransferase (14:0/20:5(5Z,8Z,11Z,14Z,17Z)/18:2(9Z,12Z))
   1,2-Diacyl-sn-glycerol(14:0/20:5(5Z,8Z,11Z,14Z,17Z)) + Phosphatidylethanolamine(14:0/18:2(9Z,12Z)) -> 1-Acyl-sn-glycero-3-phosphoethanolamine (n-C14:0) + Triacylglycerol (14:0/20:5(5Z,8Z,11Z,14Z,17Z)/18:2(9Z,12Z))  (cytosol)
   Genes: PHATRDRAFT_49702

376. Phospholipid: diacylglycerol acyltransferase (14:0/20:5(5Z,8Z,11Z,14Z,17Z)/18:2(9Z,12Z))
   1,2-Diacyl-sn-glycerol(14:0/20:5(5Z,8Z,11Z,14Z,17Z)) + Phosphatidylethanolamine(16:0/18:2(9Z,12Z)) -> 1-Acyl-sn-glycero-3-phosphoethanolamine (n-C16:0) + Triacylglycerol (14:0/20:5(5Z,8Z,11Z,14Z,17Z)/18:2(9Z,12Z))  (cytosol)
   Genes: PHATRDRAFT_49702

377. Phospholipid: diacylglycerol acyltransferase (14:0/20:5(5Z,8Z,11Z,14Z,17Z)/18:2(9Z,12Z))
   1,2-Diacyl-sn-glycerol(14:0/20:5(5Z,8Z,11Z,14Z,17Z)) + Phosphatidylethanolamine(16:1(9Z)/18:2(9Z,12Z)) -> 1-Acyl-sn-glycero-3-phosphoethanolamine (n-C16:1) + Triacylglycerol (14:0/20:5(5Z,8Z,11Z,14Z,17Z)/18:2(9Z,12Z))  (cytosol)
   Genes: PHATRDRAFT_49702

378. Phospholipid: diacylglycerol acyltransferase (16:1(9Z)/16:0/18:2(9Z,12Z))
   1,2-Diacyl-sn-glycerol(16:1(9Z)/16:0) + Phosphatidylethanolamine(20:5(5Z,8Z,11Z,14Z,17Z)/18:2(9Z,12Z)) -> 1-20:5(5Z,8Z,11Z,14Z,17Z)-2-lysophosphatidylethanolamine + Triacylglycerol (16:1(9Z)/16:0/18:2(9Z,12Z))  (cytosol)
   Genes: PHATRDRAFT_49702

379. Phospholipid: diacylglycerol acyltransferase (16:1(9Z)/16:0/18:2(9Z,12Z))
   1,2-Diacyl-sn-glycerol(16:1(9Z)/16:0) + Phosphatidylethanolamine(22:6(4Z,7Z,10Z,13Z,16Z,19Z)/18:2(9Z,12Z)) -> 1-22:6(4Z,7Z,10Z,13Z,16Z,19Z)-2-lysophosphatidylethanolamine + Triacylglycerol (16:1(9Z)/16:0/18:2(9Z,12Z))  (cytosol)
   Genes: PHATRDRAFT_49702

380. Phospholipid: diacylglycerol acyltransferase (14:0/20:5(5Z,8Z,11Z,14Z,17Z)/18:2(9Z,12Z))
   1,2-Diacyl-sn-glycerol(14:0/20:5(5Z,8Z,11Z,14Z,17Z)) + Phosphatidylethanolamine(18:0/18:2(9Z,12Z)) -> 1-Acyl-sn-glycero-3-phosphoethanolamine (n-C18:0) + Triacylglycerol (14:0/20:5(5Z,8Z,11Z,14Z,17Z)/18:2(9Z,12Z))  (cytosol)
   Genes: PHATRDRAFT_49702

381. Phospholipid: diacylglycerol acyltransferase (14:0/20:5(5Z,8Z,11Z,14Z,17Z)/20:4(5Z,8Z,11Z,14Z))
   1,2-Diacyl-sn-glycerol(14:0/20:5(5Z,8Z,11Z,14Z,17Z)) + Phosphatidylcholine(14:0/20:4(5Z,8Z,11Z,14Z)) -> 1-14:0-2-lysophosphatidylcholine + Triacylglycerol (14:0/20:5(5Z,8Z,11Z,14Z,17Z)/20:4(5Z,8Z,11Z,14Z))  (cytosol)
   Genes: PHATRDRAFT_49702

382. Phospholipid: diacylglycerol acyltransferase (16:0/14:0/16:0)
   1,2-Diacyl-sn-glycerol(16:0/14:0) + Phosphatidylethanolamine(22:6(4Z,7Z,10Z,13Z,16Z,19Z)/16:0) -> 1-22:6(4Z,7Z,10Z,13Z,16Z,19Z)-2-lysophosphatidylethanolamine + Triacylglycerol (16:0/14:0/16:0)  (cytosol)
   Genes: PHATRDRAFT_49702

383. Phospholipid: diacylglycerol acyltransferase (14:0/20:5(5Z,8Z,11Z,14Z,17Z)/20:4(5Z,8Z,11Z,14Z))
   1,2-Diacyl-sn-glycerol(14:0/20:5(5Z,8Z,11Z,14Z,17Z)) + Phosphatidylcholine(16:0/20:4(5Z,8Z,11Z,14Z)) -> 1-16:0-2-lysophosphatidylcholine + Triacylglycerol (14:0/20:5(5Z,8Z,11Z,14Z,17Z)/20:4(5Z,8Z,11Z,14Z))  (cytosol)
   Genes: PHATRDRAFT_49702

384. Phospholipid: diacylglycerol acyltransferase (14:0/20:5(5Z,8Z,11Z,14Z,17Z)/20:4(5Z,8Z,11Z,14Z))
   1,2-Diacyl-sn-glycerol(14:0/20:5(5Z,8Z,11Z,14Z,17Z)) + Phosphatidylcholine(16:1(9Z)/20:4(5Z,8Z,11Z,14Z)) -> 1-16:1(9Z)-2-lysophosphatidylcholine + Triacylglycerol (14:0/20:5(5Z,8Z,11Z,14Z,17Z)/20:4(5Z,8Z,11Z,14Z))  (cytosol)
   Genes: PHATRDRAFT_49702

385. Phospholipid: diacylglycerol acyltransferase (14:0/20:5(5Z,8Z,11Z,14Z,17Z)/20:4(5Z,8Z,11Z,14Z))
   1,2-Diacyl-sn-glycerol(14:0/20:5(5Z,8Z,11Z,14Z,17Z)) + Phosphatidylcholine(18:0/20:4(5Z,8Z,11Z,14Z)) -> 1-18:0-2-lysophosphatidylcholine + Triacylglycerol (14:0/20:5(5Z,8Z,11Z,14Z,17Z)/20:4(5Z,8Z,11Z,14Z))  (cytosol)
   Genes: PHATRDRAFT_49702

386. Phospholipid: diacylglycerol acyltransferase (14:0/20:5(5Z,8Z,11Z,14Z,17Z)/20:4(5Z,8Z,11Z,14Z))
   1,2-Diacyl-sn-glycerol(14:0/20:5(5Z,8Z,11Z,14Z,17Z)) + Phosphatidylcholine(18:2(9Z,12Z)/20:4(5Z,8Z,11Z,14Z)) -> 1-18:2(9Z,12Z)-2-lysophosphatidylcholine + Triacylglycerol (14:0/20:5(5Z,8Z,11Z,14Z,17Z)/20:4(5Z,8Z,11Z,14Z))  (cytosol)
   Genes: PHATRDRAFT_49702

387. Phospholipid: diacylglycerol acyltransferase (14:0/20:5(5Z,8Z,11Z,14Z,17Z)/20:4(5Z,8Z,11Z,14Z))
   1,2-Diacyl-sn-glycerol(14:0/20:5(5Z,8Z,11Z,14Z,17Z)) + Phosphatidylcholine(18:1(9Z)/20:4(5Z,8Z,11Z,14Z)) -> 1-18:1(9Z)-2-lysophosphatidylcholine + Triacylglycerol (14:0/20:5(5Z,8Z,11Z,14Z,17Z)/20:4(5Z,8Z,11Z,14Z))  (cytosol)
   Genes: PHATRDRAFT_49702

388. Phospholipid: diacylglycerol acyltransferase (14:0/20:5(5Z,8Z,11Z,14Z,17Z)/14:0)
   1,2-Diacyl-sn-glycerol(14:0/20:5(5Z,8Z,11Z,14Z,17Z)) + Phosphatidylethanolamine(16:0/14:0) -> 1-Acyl-sn-glycero-3-phosphoethanolamine (n-C16:0) + Triacylglycerol (14:0/20:5(5Z,8Z,11Z,14Z,17Z)/14:0)  (cytosol)
   Genes: PHATRDRAFT_49702

389. Phospholipid: diacylglycerol acyltransferase (14:0/20:5(5Z,8Z,11Z,14Z,17Z)/14:0)
   1,2-Diacyl-sn-glycerol(14:0/20:5(5Z,8Z,11Z,14Z,17Z)) + Phosphatidylethanolamine(16:1(9Z)/14:0) -> 1-Acyl-sn-glycero-3-phosphoethanolamine (n-C16:1) + Triacylglycerol (14:0/20:5(5Z,8Z,11Z,14Z,17Z)/14:0)  (cytosol)
   Genes: PHATRDRAFT_49702

390. Phospholipid: diacylglycerol acyltransferase (14:0/20:5(5Z,8Z,11Z,14Z,17Z)/14:0)
   1,2-Diacyl-sn-glycerol(14:0/20:5(5Z,8Z,11Z,14Z,17Z)) + Phosphatidylethanolamine(18:0/14:0) -> 1-Acyl-sn-glycero-3-phosphoethanolamine (n-C18:0) + Triacylglycerol (14:0/20:5(5Z,8Z,11Z,14Z,17Z)/14:0)  (cytosol)
   Genes: PHATRDRAFT_49702

391. Phospholipid: diacylglycerol acyltransferase (14:0/20:5(5Z,8Z,11Z,14Z,17Z)/20:4(5Z,8Z,11Z,14Z))
   1,2-Diacyl-sn-glycerol(14:0/20:5(5Z,8Z,11Z,14Z,17Z)) + Phosphatidylcholine(20:5(5Z,8Z,11Z,14Z,17Z)/20:4(5Z,8Z,11Z,14Z)) -> 1-20:5(5Z,8Z,11Z,14Z,17Z)-2-lysophosphatidylcholine + Triacylglycerol (14:0/20:5(5Z,8Z,11Z,14Z,17Z)/20:4(5Z,8Z,11Z,14Z))  (cytosol)
   Genes: PHATRDRAFT_49702

392. Phospholipid: diacylglycerol acyltransferase (14:0/20:5(5Z,8Z,11Z,14Z,17Z)/20:4(5Z,8Z,11Z,14Z))
   1,2-Diacyl-sn-glycerol(14:0/20:5(5Z,8Z,11Z,14Z,17Z)) + Phosphatidylcholine(22:6(4Z,7Z,10Z,13Z,16Z,19Z)/20:4(5Z,8Z,11Z,14Z)) -> 1-22:6(4Z,7Z,10Z,13Z,16Z,19Z)-2-lysophosphatidylcholine + Triacylglycerol (14:0/20:5(5Z,8Z,11Z,14Z,17Z)/20:4(5Z,8Z,11Z,14Z))  (cytosol)
   Genes: PHATRDRAFT_49702

393. Phospholipid: diacylglycerol acyltransferase (14:0/20:5(5Z,8Z,11Z,14Z,17Z)/14:0)
   1,2-Diacyl-sn-glycerol(14:0/20:5(5Z,8Z,11Z,14Z,17Z)) + Phosphatidylethanolamine(18:1(9Z)/14:0) -> 1-Acyl-sn-glycero-3-phosphoethanolamine (n-C18:1) + Triacylglycerol (14:0/20:5(5Z,8Z,11Z,14Z,17Z)/14:0)  (cytosol)
   Genes: PHATRDRAFT_49702

394. Phospholipid: diacylglycerol acyltransferase (14:0/20:5(5Z,8Z,11Z,14Z,17Z)/14:0)
   1,2-Diacyl-sn-glycerol(14:0/20:5(5Z,8Z,11Z,14Z,17Z)) + Phosphatidylethanolamine(20:5(5Z,8Z,11Z,14Z,17Z)/14:0) -> 1-20:5(5Z,8Z,11Z,14Z,17Z)-2-lysophosphatidylethanolamine + Triacylglycerol (14:0/20:5(5Z,8Z,11Z,14Z,17Z)/14:0)  (cytosol)
   Genes: PHATRDRAFT_49702

395. Phospholipid: diacylglycerol acyltransferase (14:0/20:5(5Z,8Z,11Z,14Z,17Z)/20:4(5Z,8Z,11Z,14Z))
   1,2-Diacyl-sn-glycerol(14:0/20:5(5Z,8Z,11Z,14Z,17Z)) + Phosphatidylethanolamine(14:0/20:4(5Z,8Z,11Z,14Z)) -> 1-Acyl-sn-glycero-3-phosphoethanolamine (n-C14:0) + Triacylglycerol (14:0/20:5(5Z,8Z,11Z,14Z,17Z)/20:4(5Z,8Z,11Z,14Z))  (cytosol)
   Genes: PHATRDRAFT_49702

396. Phospholipid: diacylglycerol acyltransferase (14:0/20:5(5Z,8Z,11Z,14Z,17Z)/14:0)
   1,2-Diacyl-sn-glycerol(14:0/20:5(5Z,8Z,11Z,14Z,17Z)) + Phosphatidylethanolamine(22:6(4Z,7Z,10Z,13Z,16Z,19Z)/14:0) -> 1-22:6(4Z,7Z,10Z,13Z,16Z,19Z)-2-lysophosphatidylethanolamine + Triacylglycerol (14:0/20:5(5Z,8Z,11Z,14Z,17Z)/14:0)  (cytosol)
   Genes: PHATRDRAFT_49702

397. Phospholipid: diacylglycerol acyltransferase (14:0/20:5(5Z,8Z,11Z,14Z,17Z)/20:4(5Z,8Z,11Z,14Z))
   1,2-Diacyl-sn-glycerol(14:0/20:5(5Z,8Z,11Z,14Z,17Z)) + Phosphatidylethanolamine(16:0/20:4(5Z,8Z,11Z,14Z)) -> 1-Acyl-sn-glycero-3-phosphoethanolamine (n-C16:0) + Triacylglycerol (14:0/20:5(5Z,8Z,11Z,14Z,17Z)/20:4(5Z,8Z,11Z,14Z))  (cytosol)
   Genes: PHATRDRAFT_49702

398. Phospholipid: diacylglycerol acyltransferase (16:0/14:0/16:0)
   1,2-Diacyl-sn-glycerol(16:0/14:0) + Phosphatidylethanolamine(18:2(9Z,12Z)/16:0) -> 1-18:2(9Z,12Z)-2-lysophosphatidylethanolamine + Triacylglycerol (16:0/14:0/16:0)  (cytosol)
   Genes: PHATRDRAFT_49702

399. Phospholipid: diacylglycerol acyltransferase (14:0/20:5(5Z,8Z,11Z,14Z,17Z)/20:4(5Z,8Z,11Z,14Z))
   1,2-Diacyl-sn-glycerol(14:0/20:5(5Z,8Z,11Z,14Z,17Z)) + Phosphatidylethanolamine(16:1(9Z)/20:4(5Z,8Z,11Z,14Z)) -> 1-Acyl-sn-glycero-3-phosphoethanolamine (n-C16:1) + Triacylglycerol (14:0/20:5(5Z,8Z,11Z,14Z,17Z)/20:4(5Z,8Z,11Z,14Z))  (cytosol)
   Genes: PHATRDRAFT_49702

400. Phospholipid: diacylglycerol acyltransferase (14:0/20:5(5Z,8Z,11Z,14Z,17Z)/20:4(5Z,8Z,11Z,14Z))
   1,2-Diacyl-sn-glycerol(14:0/20:5(5Z,8Z,11Z,14Z,17Z)) + Phosphatidylethanolamine(18:0/20:4(5Z,8Z,11Z,14Z)) -> 1-Acyl-sn-glycero-3-phosphoethanolamine (n-C18:0) + Triacylglycerol (14:0/20:5(5Z,8Z,11Z,14Z,17Z)/20:4(5Z,8Z,11Z,14Z))  (cytosol)
   Genes: PHATRDRAFT_49702

401. Phospholipid: diacylglycerol acyltransferase (14:0/20:5(5Z,8Z,11Z,14Z,17Z)/14:0)
   1,2-Diacyl-sn-glycerol(14:0/20:5(5Z,8Z,11Z,14Z,17Z)) + Phosphatidylethanolamine(18:2(9Z,12Z)/14:0) -> 1-18:2(9Z,12Z)-2-lysophosphatidylethanolamine + Triacylglycerol (14:0/20:5(5Z,8Z,11Z,14Z,17Z)/14:0)  (cytosol)
   Genes: PHATRDRAFT_49702

402. Phospholipid: diacylglycerol acyltransferase (18:1(9Z)/16:0/16:1(9Z))
   1,2-Diacyl-sn-glycerol (1-(9Z)-octadecenoyl,2-hexadecanoyl, 18:1(9Z)/16:0) + Phosphatidylcholine(14:0/16:1(9Z)) -> 1-14:0-2-lysophosphatidylcholine + Triacylglycerol (18:1(9Z)/16:0/16:1(9Z))  (cytosol)
   Genes: PHATRDRAFT_49702

403. Phospholipid: diacylglycerol acyltransferase (18:1(9Z)/16:0/16:1(9Z))
   1,2-Diacyl-sn-glycerol (1-(9Z)-octadecenoyl,2-hexadecanoyl, 18:1(9Z)/16:0) + Phosphatidylcholine(16:0/16:1(9Z)) -> 1-16:0-2-lysophosphatidylcholine + Triacylglycerol (18:1(9Z)/16:0/16:1(9Z))  (cytosol)
   Genes: PHATRDRAFT_49702

404. Phospholipid: diacylglycerol acyltransferase (18:1(9Z)/16:0/16:1(9Z))
   1,2-Diacyl-sn-glycerol (1-(9Z)-octadecenoyl,2-hexadecanoyl, 18:1(9Z)/16:0) + Phosphatidylcholine(16:1(9Z)/16:1(9Z)) -> 1-16:1(9Z)-2-lysophosphatidylcholine + Triacylglycerol (18:1(9Z)/16:0/16:1(9Z))  (cytosol)
   Genes: PHATRDRAFT_49702

405. Phospholipid: diacylglycerol acyltransferase (14:0/20:5(5Z,8Z,11Z,14Z,17Z)/20:4(5Z,8Z,11Z,14Z))
   1,2-Diacyl-sn-glycerol(14:0/20:5(5Z,8Z,11Z,14Z,17Z)) + Phosphatidylethanolamine(18:2(9Z,12Z)/20:4(5Z,8Z,11Z,14Z)) -> 1-18:2(9Z,12Z)-2-lysophosphatidylethanolamine + Triacylglycerol (14:0/20:5(5Z,8Z,11Z,14Z,17Z)/20:4(5Z,8Z,11Z,14Z))  (cytosol)
   Genes: PHATRDRAFT_49702

406. Phospholipid: diacylglycerol acyltransferase (14:0/20:5(5Z,8Z,11Z,14Z,17Z)/20:4(5Z,8Z,11Z,14Z))
   1,2-Diacyl-sn-glycerol(14:0/20:5(5Z,8Z,11Z,14Z,17Z)) + Phosphatidylethanolamine(18:1(9Z)/20:4(5Z,8Z,11Z,14Z)) -> 1-Acyl-sn-glycero-3-phosphoethanolamine (n-C18:1) + Triacylglycerol (14:0/20:5(5Z,8Z,11Z,14Z,17Z)/20:4(5Z,8Z,11Z,14Z))  (cytosol)
   Genes: PHATRDRAFT_49702

407. Phospholipid: diacylglycerol acyltransferase (14:0/20:5(5Z,8Z,11Z,14Z,17Z)/20:4(5Z,8Z,11Z,14Z))
   1,2-Diacyl-sn-glycerol(14:0/20:5(5Z,8Z,11Z,14Z,17Z)) + Phosphatidylethanolamine(20:5(5Z,8Z,11Z,14Z,17Z)/20:4(5Z,8Z,11Z,14Z)) -> 1-20:5(5Z,8Z,11Z,14Z,17Z)-2-lysophosphatidylethanolamine + Triacylglycerol (14:0/20:5(5Z,8Z,11Z,14Z,17Z)/20:4(5Z,8Z,11Z,14Z))  (cytosol)
   Genes: PHATRDRAFT_49702

408. Phospholipid: diacylglycerol acyltransferase (14:0/20:5(5Z,8Z,11Z,14Z,17Z)/20:4(5Z,8Z,11Z,14Z))
   1,2-Diacyl-sn-glycerol(14:0/20:5(5Z,8Z,11Z,14Z,17Z)) + Phosphatidylethanolamine(22:6(4Z,7Z,10Z,13Z,16Z,19Z)/20:4(5Z,8Z,11Z,14Z)) -> 1-22:6(4Z,7Z,10Z,13Z,16Z,19Z)-2-lysophosphatidylethanolamine + Triacylglycerol (14:0/20:5(5Z,8Z,11Z,14Z,17Z)/20:4(5Z,8Z,11Z,14Z))  (cytosol)
   Genes: PHATRDRAFT_49702

409. Phospholipid: diacylglycerol acyltransferase (14:0/20:5(5Z,8Z,11Z,14Z,17Z)/14:0)
   1,2-Diacyl-sn-glycerol(14:0/20:5(5Z,8Z,11Z,14Z,17Z)) + Phosphatidylcholine(14:0/14:0) -> 1-14:0-2-lysophosphatidylcholine + Triacylglycerol (14:0/20:5(5Z,8Z,11Z,14Z,17Z)/14:0)  (cytosol)
   Genes: PHATRDRAFT_49702

410. Phospholipid: diacylglycerol acyltransferase (14:0/20:5(5Z,8Z,11Z,14Z,17Z)/14:0)
   1,2-Diacyl-sn-glycerol(14:0/20:5(5Z,8Z,11Z,14Z,17Z)) + Phosphatidylcholine(16:0/14:0) -> 1-16:0-2-lysophosphatidylcholine + Triacylglycerol (14:0/20:5(5Z,8Z,11Z,14Z,17Z)/14:0)  (cytosol)
   Genes: PHATRDRAFT_49702

411. Phospholipid: diacylglycerol acyltransferase (18:1(9Z)/16:0/16:1(9Z))
   1,2-Diacyl-sn-glycerol (1-(9Z)-octadecenoyl,2-hexadecanoyl, 18:1(9Z)/16:0) + Phosphatidylcholine(18:0/16:1(9Z)) -> 1-18:0-2-lysophosphatidylcholine + Triacylglycerol (18:1(9Z)/16:0/16:1(9Z))  (cytosol)
   Genes: PHATRDRAFT_49702

412. Phospholipid: diacylglycerol acyltransferase (18:1(9Z)/16:0/16:1(9Z))
   1,2-Diacyl-sn-glycerol (1-(9Z)-octadecenoyl,2-hexadecanoyl, 18:1(9Z)/16:0) + Phosphatidylcholine(18:1(9Z)/16:1(9Z)) -> 1-18:1(9Z)-2-lysophosphatidylcholine + Triacylglycerol (18:1(9Z)/16:0/16:1(9Z))  (cytosol)
   Genes: PHATRDRAFT_49702

413. Phospholipid: diacylglycerol acyltransferase (18:1(9Z)/16:0/16:1(9Z))
   1,2-Diacyl-sn-glycerol (1-(9Z)-octadecenoyl,2-hexadecanoyl, 18:1(9Z)/16:0) + Phosphatidylcholine(20:5(5Z,8Z,11Z,14Z,17Z)/16:1(9Z)) -> 1-20:5(5Z,8Z,11Z,14Z,17Z)-2-lysophosphatidylcholine + Triacylglycerol (18:1(9Z)/16:0/16:1(9Z))  (cytosol)
   Genes: PHATRDRAFT_49702

414. Phospholipid: diacylglycerol acyltransferase (18:1(9Z)/16:0/16:1(9Z))
   1,2-Diacyl-sn-glycerol (1-(9Z)-octadecenoyl,2-hexadecanoyl, 18:1(9Z)/16:0) + Phosphatidylcholine(22:6(4Z,7Z,10Z,13Z,16Z,19Z)/16:1(9Z)) -> 1-22:6(4Z,7Z,10Z,13Z,16Z,19Z)-2-lysophosphatidylcholine + Triacylglycerol (18:1(9Z)/16:0/16:1(9Z))  (cytosol)
   Genes: PHATRDRAFT_49702

415. Phospholipid: diacylglycerol acyltransferase (14:0/20:5(5Z,8Z,11Z,14Z,17Z)/14:0)
   1,2-Diacyl-sn-glycerol(14:0/20:5(5Z,8Z,11Z,14Z,17Z)) + Phosphatidylcholine(16:1(9Z)/14:0) -> 1-16:1(9Z)-2-lysophosphatidylcholine + Triacylglycerol (14:0/20:5(5Z,8Z,11Z,14Z,17Z)/14:0)  (cytosol)
   Genes: PHATRDRAFT_49702

416. Phospholipid: diacylglycerol acyltransferase (22:6(4Z,7Z,10Z,13Z,16Z,19Z)/20:5(5Z,8Z,11Z,14Z,17Z)/20:4(5Z,8Z,11Z,14Z))
   1,2-Diacyl-sn-glycerol(22:6(4Z,7Z,10Z,13Z,16Z,19Z)/20:5(5Z,8Z,11Z,14Z,17Z)) + Phosphatidylcholine(14:0/20:4(5Z,8Z,11Z,14Z)) -> 1-14:0-2-lysophosphatidylcholine + Triacylglycerol (22:6(4Z,7Z,10Z,13Z,16Z,19Z)/20:5(5Z,8Z,11Z,14Z,17Z)/20:4(5Z,8Z,11Z,14Z))  (cytosol)
   Genes: PHATRDRAFT_49702

417. Phospholipid: diacylglycerol acyltransferase (14:0/20:5(5Z,8Z,11Z,14Z,17Z)/14:0)
   1,2-Diacyl-sn-glycerol(14:0/20:5(5Z,8Z,11Z,14Z,17Z)) + Phosphatidylcholine(18:0/14:0) -> 1-18:0-2-lysophosphatidylcholine + Triacylglycerol (14:0/20:5(5Z,8Z,11Z,14Z,17Z)/14:0)  (cytosol)
   Genes: PHATRDRAFT_49702

418. Phospholipid: diacylglycerol acyltransferase (14:0/20:5(5Z,8Z,11Z,14Z,17Z)/14:0)
   1,2-Diacyl-sn-glycerol(14:0/20:5(5Z,8Z,11Z,14Z,17Z)) + Phosphatidylcholine(18:1(9Z)/14:0) -> 1-18:1(9Z)-2-lysophosphatidylcholine + Triacylglycerol (14:0/20:5(5Z,8Z,11Z,14Z,17Z)/14:0)  (cytosol)
   Genes: PHATRDRAFT_49702

419. Phospholipid: diacylglycerol acyltransferase (14:0/20:5(5Z,8Z,11Z,14Z,17Z)/14:0)
   1,2-Diacyl-sn-glycerol(14:0/20:5(5Z,8Z,11Z,14Z,17Z)) + Phosphatidylcholine(20:5(5Z,8Z,11Z,14Z,17Z)/14:0) -> 1-20:5(5Z,8Z,11Z,14Z,17Z)-2-lysophosphatidylcholine + Triacylglycerol (14:0/20:5(5Z,8Z,11Z,14Z,17Z)/14:0)  (cytosol)
   Genes: PHATRDRAFT_49702

420. Phospholipid: diacylglycerol acyltransferase (14:0/20:5(5Z,8Z,11Z,14Z,17Z)/14:0)
   1,2-Diacyl-sn-glycerol(14:0/20:5(5Z,8Z,11Z,14Z,17Z)) + Phosphatidylcholine(22:6(4Z,7Z,10Z,13Z,16Z,19Z)/14:0) -> 1-22:6(4Z,7Z,10Z,13Z,16Z,19Z)-2-lysophosphatidylcholine + Triacylglycerol (14:0/20:5(5Z,8Z,11Z,14Z,17Z)/14:0)  (cytosol)
   Genes: PHATRDRAFT_49702

421. Phospholipid: diacylglycerol acyltransferase (14:0/20:5(5Z,8Z,11Z,14Z,17Z)/14:0)
   1,2-Diacyl-sn-glycerol(14:0/20:5(5Z,8Z,11Z,14Z,17Z)) + Phosphatidylcholine(18:2(9Z,12Z)/14:0) -> 1-18:2(9Z,12Z)-2-lysophosphatidylcholine + Triacylglycerol (14:0/20:5(5Z,8Z,11Z,14Z,17Z)/14:0)  (cytosol)
   Genes: PHATRDRAFT_49702

422. Phospholipid: diacylglycerol acyltransferase (18:1(9Z)/16:0/16:1(9Z))
   1,2-Diacyl-sn-glycerol (1-(9Z)-octadecenoyl,2-hexadecanoyl, 18:1(9Z)/16:0) + Phosphatidylcholine(18:2(9Z,12Z)/16:1(9Z)) -> 1-18:2(9Z,12Z)-2-lysophosphatidylcholine + Triacylglycerol (18:1(9Z)/16:0/16:1(9Z))  (cytosol)
   Genes: PHATRDRAFT_49702

423. Phospholipid: diacylglycerol acyltransferase (18:1(9Z)/16:0/16:1(9Z))
   1,2-Diacyl-sn-glycerol (1-(9Z)-octadecenoyl,2-hexadecanoyl, 18:1(9Z)/16:0) + Phosphatidylethanolamine(14:0/16:1(9Z)) -> 1-Acyl-sn-glycero-3-phosphoethanolamine (n-C14:0) + Triacylglycerol (18:1(9Z)/16:0/16:1(9Z))  (cytosol)
   Genes: PHATRDRAFT_49702

424. Phospholipid: diacylglycerol acyltransferase (18:1(9Z)/16:0/16:1(9Z))
   1,2-Diacyl-sn-glycerol (1-(9Z)-octadecenoyl,2-hexadecanoyl, 18:1(9Z)/16:0) + Phosphatidylethanolamine(16:0/16:1(9Z)) -> 1-Acyl-sn-glycero-3-phosphoethanolamine (n-C16:0) + Triacylglycerol (18:1(9Z)/16:0/16:1(9Z))  (cytosol)
   Genes: PHATRDRAFT_49702

Subsystem: Triacylglycerol biosynthesis